IARS2 (Homo sapiens): relations recorded in KEGG
The pairs below are inferred automatically from reactions and complexes. Any citations are for those, not for the pair itself.

IARS2 catalyses a step that follows the step catalysed by IL4I1.
IARS2 catalyses a step that precedes the step catalysed by ACSL4; ACSM5; ACSS2; ADK; ADPGK; ASNS; ASS1; CARNS1; DCK; FBP1; GMPS; HLCS; LIPT1; NADSYN1; NME1; NME1-NME2; NME2; NME3; NME4; NME5; NME6; NME7; NT5C; PAPSS2; PKLR.
IARS2 catalyses a step that precedes the step catalysed by PKM; PPCS; SEPHS1; SLC27A5.